Coenzyme A biosynthesis in Shigella sonnei (strain Ss046)

Class: Cofactor biosynthesis

Sub-pathway: CoA from (R)-pantothenate
Step 1 of 5: Pantothenate kinase, gene coaA (SSON_4147), UniProt Q3YV06, EC 2.7.1.33
  (R)-pantothenate + ATP = (R)-4'-phosphopantothenate + ADP + H(+) [RHEA:16373]
  Location: Cytoplasm
  Evidence for the pathway: by sequence model
Step 4 of 5: Phosphopantetheine adenylyltransferase, gene coaD (SSON_3773), UniProt Q3YVZ6, EC 2.7.7.3
  (R)-4'-phosphopantetheine + ATP + H(+) = 3'-dephospho-CoA + diphosphate [RHEA:19801]
  Cofactors: Mg(2+)
  Location: Cytoplasm
  Evidence for the pathway: by sequence model
Step 5 of 5: Dephospho-CoA kinase, gene coaE (SSON_0111), UniProt Q3Z5Q6, EC 2.7.1.24
  3'-dephospho-CoA + ATP = ADP + CoA + H(+) [RHEA:18245]
  Location: Cytoplasm
  Function: Catalyzes the phosphorylation of the 3'-hydroxyl group of dephosphocoenzyme A to form coenzyme A.
  Evidence for the pathway: by sequence model
